# Thr_leader regulon

Organism: Shewanella sp ANA-3
Source: RegPrecise 3
Regulator type: RNA regulatory element
Size: 3 genes in 1 operons
Method: comparative genomics reconstruction; positions are relative to the first gene's start codon

Regulated operons:
- thrA-thrB-thrC. Element: GTTTTGTAGTAATTA... at -162 (score 43.2). Genes: thrA (Shewana3_1139): Aspartokinase (EC 2.7.2.4) / Homoserine dehydrogenase (EC 1.1.1.3); thrB (Shewana3_1140): Homoserine kinase (EC 2.7.1.39); thrC (Shewana3_1141): Threonine synthase (EC 4.2.3.1).

Biological process: Threonine biosynthesis
Regulator family: RF00506
Regulog: Thr_leader - Shewanellaceae
